pyruvate decarboxylation to acetyl CoA (PYRUVDEHYD-PWY)

Organism: Pseudomonas aeruginosa PAO1
Source: PAMDB

Proteins
Dihydrolipoyllysine-residue acetyltransferase component of pyruvate dehydrogenase complex (aceF, PA5016); dihydrolipoamide dehydrogenase 3 LPD-3 (lpd3, PA4829); probable pyruvate dehydrogenase E1 component, alpha subunit (PA3417); probable pyruvate dehydrogenase E1 component, beta chain (PA3416)

Metabolites
Hydrogen ion; NADH; NAD+; coenzyme A; Carbon dioxide; acetyl-CoA; pyruvate